MNXR137424: fatty-acyl-ACP hydrolase

Reaction: octadecadienoate (n-C18:2) (MNXM146422) + ACP (MNXM740696) = Octadecynoyl-ACP (MNXM147243) + H2O (WATER)
Not balanced or not checked.
Compounds:
- octadecadienoate (n-C18:2) (MNXM146422; seedM:cpd16888)
- ACP (MNXM740696; seedM:cpd11493)
- Octadecynoyl-ACP (MNXM147243; seedM:cpd15271)
- H2O (WATER; mnx:WATER), H2O, charge 0, SMILES [H]O[H]

The same reaction in each source database:
- ModelSEED rxn13267 (fatty-acyl-ACP hydrolase; FA182ACPH): H2O + Octadecynoyl-ACP = ACP + octadecadienoate (n-C18:2)
